lotaustralin degradation

Organisms with evidence: Lotus japonicus, Linum usitatissimum
Source: MetaCyc

Identifier: PWY-6002
Pathway class: Cyanogenic Glucoside Degradation
Linked pathways: hydrogen cyanide -> cyanide detoxification I
Expected taxonomic range: Papaveraceae; Linaceae; Fabaceae; Euphorbiaceae; Asteraceae
Expected taxonomic range: Papaveraceae; Linaceae; Fabaceae; Euphorbiaceae; Asteraceae

Steps:
1. lotaustralin + H2O => (2R)-2-hydroxy-2-methylbutanenitrile + D-glucopyranose (EC 3.2.1.21; RXN-9674)
   enzyme: lotustralinase (β-glucosidase), gene not recorded (protein linamarase subunit II + linamarase subunit I); inhibited by D-glucono-1,5-lactone (competitive)
   enzyme: lotaustralin beta-glucosidase, gene not recorded
   enzyme: lotaustralin β-glycosidase, gene not recorded (protein β-glucosidase)
   enzyme: lotaustralin beta-glucosidase [Lotus japonicus], encoded by BGD2, BGD4
2. (2R)-2-hydroxy-2-methylbutanenitrile => hydrogen cyanide + butan-2-one (EC 4.1.2.46; RXN-11733)
   enzyme: (2R)-2-hydroxy-2-methylbutanenitrile lyase [Linum usitatissimum], encoded by HNL (P93243); cofactors: Zn2+
   enzyme: (2R)-2-hydroxy-2-methylbutanenitrile lyase (cyanide forming), gene not recorded (protein (S)-hydroxynitrile lyase)

Genes (3): BGD2, BGD4, HNL
